Chlorphenesin Drug Metabolism Action Pathway (PW144961)

Organism: Homo sapiens
Category: Drug Action

Compounds and other labels in the diagram:
Chlorphenesin